MNXR202530: reaction in the MetaNetX namespace

Reaction: NADH (MNXM10) + H(+) (MNXM1) + NH4(+) (MNXM729302) + acetaldehyde (MNXM75) = NAD(+) (MNXM8) + ethylamine (MNXM924) + H2O (WATER)
Mass and charge balanced.
Compounds:
- NADH (MNXM10; chebi:57945), C21H27N7O14P2, charge -2, SMILES NC(=O)C1=CN([C@@H]2O[C@H](COP(=O)([O-])OP(=O)([O-])OC[C@H]3O[C@@H](N4C=NC5=C4N=CN=C5N)[C@H](O)[C@@H]3O)[C@@H](O)[C@H]2O)C=CC1
- H(+) (MNXM1; mnx:PROTON), H, charge 1, SMILES [H+]
- NH4(+) (MNXM729302; chebi:28938), H4N, charge 1, SMILES [H][N+]([H])([H])[H]
- acetaldehyde (MNXM75; chebi:15343), C2H4O, charge 0, SMILES CC=O
- NAD(+) (MNXM8; chebi:57540), C21H26N7O14P2, charge -1, SMILES NC(=O)C1=CC=C[N+]([C@@H]2O[C@H](COP(=O)([O-])OP(=O)([O-])OC[C@H]3O[C@@H](N4C=NC5=C4N=CN=C5N)[C@H](O)[C@@H]3O)[C@@H](O)[C@H]2O)=C1
- ethylamine (MNXM924; chebi:566789), C2H8N, charge 1, SMILES CC[NH3+]
- H2O (WATER; mnx:WATER), H2O, charge 0, SMILES [H]O[H]

The same reaction in each source database:
- Rhea 76835: ethylamine + NAD(+) + H2O = acetaldehyde + NH4(+) + NADH + H(+)
